EC 2.4.1.121: indole-3-acetate beta-glucosyltransferase

Reaction catalysed:
- (indol-3-yl)acetate + UDP-alpha-D-glucose = 1-O-(indol-3-ylacetyl)-beta-D-glucose + UDP
Other names: IAA-Glu synthetase
Class: Transferases (EC 2.-.-.-) > Glycosyltransferases (EC 2.4.-.-) > Hexosyltransferases (EC 2.4.1.-)
Rhea reactions: (indol-3-yl)acetate + UDP-alpha-D-glucose = 1-O-(indol-3-ylacetyl)-beta-D-glucose + UDP (RHEA:14921)
Pathways recorded on its proteins:
- Plant hormone metabolism; auxin conjugation (3)

Swiss-Prot proteins (4 in 3 organisms):
- Arabidopsis thaliana (Mouse-ear cress): UGT75B1 (Q9LR44), UGT75B2 (Q9ZVY5)
- Solanum lycopersicum (Tomato) (Lycopersicon esculentum): UGT75C1 (K4CWS6)
- Zea mays (Maize): IAGLU (Q41819)
